S-sulfo-L-cysteine synthase (O-acetyl-L-serine-dependent)
KEGG ortholog K12339
Symbol: cysM
EC: 2.5.1.144

Reactions catalysed
  O-Acetyl-L-serine + Thiosulfate <=> S-Sulfo-L-cysteine + Acetate (R03132)

Pathways
  Cysteine and methionine metabolism (map00270)
  Metabolic pathways (map01100)
  Biosynthesis of amino acids (map01230)

Functional classification
  Enzymes > 2. Transferases > 2.5  Transferring alkyl or aryl groups, other than methyl groups > 2.5.1  Transferring alkyl or aryl groups, other than methyl groups (only sub-subclass identified to date) > 2.5.1.144  S-sulfo-L-cysteine synthase (O-acetyl-L-serine-dependent)

Genes in model organisms
  Escherichia coli K-12 MG1655: cysM
  Pseudomonas aeruginosa PAO1: cysM

Cross-references
  COG: COG0031

References
  Nakamura T et al. Enzymatic proof for the identity of the S-sulfocysteine synthase and cysteine synthase B of Salmonella typhimurium. J Bacteriol 158:1122-7 (1984) PMID:6373737
  Sivaprasad AV et al. Coexpression of the cys E and cys M genes of Salmonella typhimurium in mammalian cells: a step towards establishing cysteine biosynthesis in sheep by transgenesis. Transgenic Res 1:79-92 (1992) PMID:1301209
